RHEA:17749: quinoline 2-oxidoreductase

Enzyme classification: EC 1.3.99.17, quinoline 2-oxidoreductase
Equation: quinoline + A + H2O = quinolin-2(1H)-one + AH2
Left side:
- quinoline: CHEBI:17362; formula C9H7N, charge 0; SMILES c1ccc2ncccc2c1
- A [hydrogen acceptor]: CHEBI:13193; formula R, charge 0; SMILES *
- H2O [water]: CHEBI:15377; formula H2O, charge 0; SMILES O
Right side:
- quinolin-2(1H)-one: CHEBI:18289; formula C9H7NO, charge 0; SMILES O=c1ccc2ccccc2[nH]1
- AH2 [hydrogen donor]: CHEBI:17499; formula H2R, charge 0; SMILES [H]*[H]
Reaction SMILES (left to right): C1=CC2=C\C=C/C=C\2N=C1.*.[H]O[H]>>O=C1C=CC2=C(C=CC=C2)N1.[H]*[H]
Status: approved, chemically balanced.
Gene Ontology function: GO:0018523 quinoline 2-oxidoreductase activity
Cross-references: MetaCyc 1.3.99.17-RXN; KEGG R05152

Enzymes curated in Swiss-Prot (3 proteins, 1 organisms):
- Comamonas testosteroni (Pseudomonas testosteroni): Quinoline 2-oxidoreductase alpha chain (P80464; experimental; PMID:7556204); Quinoline 2-oxidoreductase beta chain (P80465; experimental; PMID:7556204); Quinoline 2-oxidoreductase gamma chain (P80466; experimental; PMID:7556204)

Literature: PMID:8251516, PMID:1789933, PMID:7556204, PMID:15296736, PMID:2090161
